Target: STX16
Organism: Homo sapiens
Identifier: O14662
Protein name: Syntaxin-16

Regulation collected from pathway and interaction resources:
- AR (Androgen receptor) regulates transcription of STX16 [HTRIdb; PMID 20610535]
- FOXP3 (Forkhead box protein P3) regulates transcription of STX16 [HTRIdb; PMID 20554955]
- hsa-miR-24-3p targets the mRNA of STX16 [miRTarBase; PMID 17150773]
- Binding partners, no direction known: PTPN12 [HPRD, SPIKE; PMID 15231748]; SNAP29 [HINT, HuRI; PMID 33961781]; VAMP4 [HPRD, HuRI; PMID 11839770]; VAMP5 [HINT, HuRI, IntAct; PMID 30833792, 33961781, 25416956]; VPS45 [HINT, HPRD, HuRI, IntAct; PMID 33961781, 35271311, 12110575]

Intercellular roles and location: intracellular, transmembrane, transmembrane predicted